Reaction: Sucrose + (1,4-alpha-D-Glucosyl)n <-> D-Fructose + (1,4-alpha-D-Glucosyl)n (SABIO-RK)

Deinococcus radiodurans: amylosucrase (EC 2.4.1.4).
  - Sucrose + (1,4-alpha-D-Glucosyl)n => (1,4-alpha-D-Glucosyl)n + D-Fructose; recombinant; pH 7, 30 °C; concentration(unknown compound) 0.075 mg/ml, kcat/Km(Sucrose) 24 M^-1 s^-1, concentration(Glycogen) 0 to 30 mg/ml, Km(Sucrose) 0.084 M, concentration(Sucrose) 0.041 to 1 M, kcat 2.01 s^-1
Neisseria polysaccharea: amylosucrase (EC 2.4.1.4).
  - (1,4-alpha-D-Glucosyl)n + Sucrose => D-Fructose + (1,4-alpha-D-Glucosyl)n; recombinant; pH 7, 30 °C; concentration(unknown compound) 0.04 mg/ml, kcat 1.283 s^-1, concentration(Sucrose) 0.02 to 0.6 M, Vmax 1.833e-05 mol s^-1 g^-1, Km(Sucrose) 0.0502 M
Neisseria polysaccharea: amylosucrase (EC 2.4.1.4), ams (Q9ZEU2). Source: Combinatorial engineering to enhance amylosucrase performance: construction, selection, and screening of variant libraries for increased activity (PMID 14988004).
  - Sucrose + (1,4-alpha-D-Glucosyl)n => D-Fructose + (1,4-alpha-D-Glucosyl)n; rate law Michaelis-Menten; recombinant; pH 7, 30 °C; concentration(Sucrose) 0.005 to 0.02 M, Km(Sucrose) 8.1 mg/ml, kcat/Km(Sucrose) 50 M^-1 s^-1, concentration(unknown compound) 0.1 mg/ml, Vmax 6e-06 katal g^-1
  - Sucrose + (1,4-alpha-D-Glucosyl)n => D-Fructose + (1,4-alpha-D-Glucosyl)n; rate law Michaelis-Menten; recombinant; pH 7, 30 °C; Km(Sucrose) 112 mg/ml, kcat/Km(Sucrose) 8 M^-1 s^-1, Vmax 1.25e-05 katal g^-1, concentration(Sucrose) 0.02 to 1 M, concentration(unknown compound) 0.1 mg/ml
  - (1,4-alpha-D-Glucosyl)n + Sucrose => D-Fructose + (1,4-alpha-D-Glucosyl)n
  - Sucrose + (1,4-alpha-D-Glucosyl)n => (1,4-alpha-D-Glucosyl)n + D-Fructose
  - (1,4-alpha-D-Glucosyl)n + Sucrose => (1,4-alpha-D-Glucosyl)n + D-Fructose